Coenzyme F420 biosynthesis in Mycolicibacterium gilvum (strain PYR-GCK) (Mycobacterium gilvum (strain PYR-GCK))

Class: Cofactor biosynthesis

Member: Phosphoenolpyruvate guanylyltransferase, gene fbiD (Mflv_4222), UniProt A4TE28, EC 2.7.7.105
  phosphoenolpyruvate + GTP + H(+) = enolpyruvoyl-2-diphospho-5'-guanosine + diphosphate [RHEA:30519]
  Function: Guanylyltransferase that catalyzes the activation of phosphoenolpyruvate (PEP) as enolpyruvoyl-2-diphospho-5'-guanosine, via the condensation of PEP with GTP. It is involved in the biosynthesis of coenzyme F420, a hydride carrier cofactor.
  Evidence for the pathway: by sequence model
